Sigmulon: sigma70 sigmulon (part 4 of 7)
Species: Escherichia coli K-12 MG1655
Database: RegulonDB 14.5

Promoters:
- yieKp3; -35 box TTTGTA; -10 box TAAAAT; weak evidence; PMID 14529615
- phoUp2; -35 box TTGATT; -10 box GACGAT; weak evidence; PMID 14529615
- atpCp1; -35 box TTTAAA; -10 box TACGAT; weak evidence; PMID 14529615
- hsrAp4; -35 box TTTAAA; -10 box TACGCT; weak evidence; PMID 14529615
- yifBp6; -35 box ATAAAT; -10 box TAAAAT; weak evidence; PMID 14529615
- yifBp8; -35 box TTGCAC; -10 box TAAAAT; weak evidence; PMID 14529615
- cyaYp5; -35 box TTGAAG; -10 box TATACT; weak evidence; PMID 14529615
- yigFp4; -35 box TTGCCT; -10 box GATTTT; weak evidence; PMID 14529615
- yigFp5; -35 box TTGATT; -10 box TATGCT; weak evidence; PMID 14529615
- rarDp1; -35 box TTGCCA; -10 box TAGGTT; weak evidence; PMID 14529615
- rarDp2; -35 box TTGCCA; -10 box TATGGT; weak evidence; PMID 14529615
- rarDp3; -35 box TTGAAT; -10 box TATATT; weak evidence; PMID 14529615
- recQp2; -35 box TTGCAG; -10 box GAAAAT; weak evidence; PMID 14529615
- pldBp4; -35 box TTGCAC; -10 box TAAAAT; weak evidence; PMID 14529615
- ubiEp2; -35 box ATGAAG; -10 box TATAAT; weak evidence; PMID 14529615
- tatAp1 (first gene tatA, twin arginine protein translocation system - TatA protein); weak evidence; PMID 14529615
- rfaHp4; -35 box CTGACG; -10 box TATAAT; weak evidence; PMID 14529615
- rfaHp5; -35 box TTTCAT; -10 box TAATCT; weak evidence; PMID 14529615
- ubiDp8; -35 box TTGAAG; -10 box TACAGT; weak evidence; PMID 14529615
- ubiDp9; -35 box TTTACA; -10 box TATAAT; weak evidence; PMID 14529615
- yihFp6; -35 box TTTAAT; -10 box GATAAT; weak evidence; PMID 14529615
- typAp6; -35 box TTGTAG; -10 box TACAAT; weak evidence; PMID 14529615
- yihLp4; -35 box TTGCTT; -10 box TAAGAT; weak evidence; PMID 14529615
- yihQp6; -35 box TTGATT; -10 box GAACAT; weak evidence; PMID 14529615
- yihQp8; -35 box TTAAAA; -10 box TAAAGT; weak evidence; PMID 14529615
- yihVp3; -35 box TTGCTT; -10 box TAATTT; weak evidence; PMID 14529615
- yihVp1 (first gene yihV, 6-deoxy-6-sulfofructose kinase); -35 box TTTTTA; -10 box TAAAAT; strong evidence; PMID 14529615, 20689751, 29453395
- yiiEp5; -35 box ATGAAA; -10 box TATTAT; weak evidence; PMID 14529615
- yiiEp7; -35 box ATGCAA; -10 box TATAAT; weak evidence; PMID 14529615
- yiiFp7; -35 box TTAATA; -10 box TATAAT; weak evidence; PMID 14529615
- yiiFp8; -35 box TTGAAT; -10 box TATTCT; weak evidence; PMID 14529615
- fdhEp1; -35 box TTGCCG; -10 box TATCAT; weak evidence; PMID 14529615
- yiiGp7; -35 box TTAAAA; -10 box TAAATT; weak evidence; PMID 14529615
- yiiGp8; -35 box TTAATT; -10 box TATATT; weak evidence; PMID 14529615
- yiiMp4; -35 box TTACCG; -10 box TAAAAT; weak evidence; PMID 14529615
- yiiMp5; -35 box TTGCTA; -10 box GATACT; weak evidence; PMID 14529615
- fieFp3; -35 box TTGCCT; -10 box GATGAT; weak evidence; PMID 14529615
- fieFp4; -35 box TTGCAG; -10 box TATACT; weak evidence; PMID 14529615
- yiiQp4; -35 box TTTAAA; -10 box TATGGT; weak evidence; PMID 14529615
- yijFp5; -35 box TTGAAC; -10 box TACGCT; weak evidence; PMID 14529615
- pflDp3; -35 box TTGAAG; -10 box TAAGTT; weak evidence; PMID 14529615
- yijPp9; -35 box TTCAAA; -10 box TATCCT; weak evidence; PMID 14529615
- nudCp2; -35 box TTGCCA; -10 box TAGTAA; weak evidence; PMID 14529615
- nudCp5; -35 box TTGCCA; -10 box GATTGT; weak evidence; PMID 14529615
- arpAp8; -35 box TTAAAT; -10 box TAAAAT; weak evidence; PMID 14529615
- arpAp9; -35 box TTGACG; -10 box TACACT; weak evidence; PMID 14529615
- zurp6; -35 box TTTAAA; -10 box TATCGT; weak evidence; PMID 14529615
- yjbLp5; -35 box TTGCCT; -10 box GATAAT; weak evidence; PMID 14529615
- dusAp6; -35 box ATAACA; -10 box TAAAAT; weak evidence; PMID 14529615
- yjcDp5; -35 box TTGTCC; -10 box TAAACT; weak evidence; PMID 14529615
- yjcDp6; -35 box TTGAAA; -10 box GATAAT; weak evidence; PMID 14529615
- yjcFp6; -35 box TTGACA; -10 box GAGAAT; weak evidence; PMID 14529615
- gltPp6; -35 box TTCATT; -10 box TATTAT; weak evidence; PMID 14529615
- yjcOp2; -35 box TTTTTA; -10 box TATACT; weak evidence; PMID 14529615
- alsEp2; -35 box TTGAAA; -10 box CATCAT; weak evidence; PMID 14529615
- yjdMp5; -35 box TTCAAA; -10 box TAAAAT; weak evidence; PMID 14529615
- basSp4; -35 box TTGATT; -10 box TATGCT; weak evidence; PMID 14529615
- yjdKp3; -35 box TTGATG; -10 box TATTTT; weak evidence; PMID 14529615
- yjdLp1; -35 box TTGAAA; -10 box TAATTA; weak evidence; PMID 14529615
- yjdLp2; -35 box TTGCCA; -10 box TAAGGA; weak evidence; PMID 14529615
- yjdLp3; -35 box TTGAAA; -10 box TACCGT; weak evidence; PMID 14529615
- yjeJp6; -35 box TTGCAT; -10 box TATGCA; weak evidence; PMID 14529615
- epmBp3; -35 box TTTAAG; -10 box TATAGT; weak evidence; PMID 14529615
- frdDp7; -35 box TTGAAC; -10 box TATCAT; weak evidence; PMID 14529615
- rsgAp12; -35 box TTTCCA; -10 box TATATT; weak evidence; PMID 14529615
- ornp5; -35 box ATGATA; -10 box TATAGT; weak evidence; PMID 14529615
- yjfYp2; -35 box TTGATT; -10 box GATCAT; weak evidence; PMID 14529615
- yjfZp8; -35 box TTGATA; -10 box TATTTT; weak evidence; PMID 14529615
- ytfFp5; -35 box TTTAAT; -10 box TAAAGT; weak evidence; PMID 14529615
- ytfHp5; -35 box TTGTGT; -10 box TAAACT; weak evidence; PMID 14529615
- ytfIp4; -35 box TTGATA; -10 box TATTTA; weak evidence; PMID 14529615
- ytfIp9; -35 box TTTAAT; -10 box TAAAAT; weak evidence; PMID 14529615
- ytfIp10; -35 box TTGATA; -10 box GATATT; weak evidence; PMID 14529615
- ytfLp3; -35 box CTGGCG; -10 box TATACT; weak evidence; PMID 14529615
- yjgAp8; -35 box TTGCCT; -10 box GAAACT; weak evidence; PMID 14529615
- bdcRp4; -35 box TTGATT; -10 box TACAAA; weak evidence; PMID 14529615
- tabAp4; -35 box TTGATT; -10 box TAGAAA; weak evidence; PMID 14529615
- yjgLp2; -35 box TTTTTT; -10 box TAAAAT; weak evidence; PMID 14529615
- yjgMp10; -35 box TTGATA; -10 box GACAGT; weak evidence; PMID 14529615
- yjgNp3; -35 box TTGTAA; -10 box TACTGT; weak evidence; PMID 14529615
- yjgNp6; -35 box TTCATA; -10 box TAAAGT; weak evidence; PMID 14529615
- yjgNp7; -35 box TTGCCA; -10 box TATTGT; weak evidence; PMID 14529615
- lptFp5; -35 box ATGACG; -10 box TAAAAT; weak evidence; PMID 14529615
- lptFp6; -35 box CTGAGA; -10 box TATAAT; weak evidence; PMID 14529615
- yjgRp3; -35 box TTCTCT; -10 box TATACT; weak evidence; PMID 14529615
- yjgBp5; -35 box TTGCAT; -10 box CACACT; weak evidence; PMID 14529615
- insGp6; -35 box TTGTTA; -10 box TATTTT; weak evidence; PMID 14529615
- yjhBp4; -35 box TTGAAG; -10 box GATATT; weak evidence; PMID 14529615
- yjhBp5; -35 box TTGAAG; -10 box TATTGT; weak evidence; PMID 14529615
- insIp5; -35 box TTAAAT; -10 box TATATT; weak evidence; PMID 14529615
- fecEp5; -35 box TTTATT; -10 box TATGAT; weak evidence; PMID 14529615
- insAp13; -35 box ATGACT; -10 box TATTAT; weak evidence; PMID 14529615
- insAp14; -35 box TTTCTA; -10 box TAAAAT; weak evidence; PMID 14529615
- yjhUp9; -35 box TTCATG; -10 box TAAAAT; weak evidence; PMID 14529615
- yjhGp3; -35 box TTGAAG; -10 box TAAAGT; weak evidence; PMID 14529615
- hypTp4; -35 box TTGTCA; -10 box TAGAAT; weak evidence; PMID 14529615
- iadAp3; -35 box TTGCTG; -10 box TATTGT; weak evidence; PMID 14529615
- yjiKp6; -35 box TTAAGG; -10 box TATACT; weak evidence; PMID 14529615
- yjiSp3; -35 box TTAAAT; -10 box TATTGT; weak evidence; PMID 14529615
- yjiSp4; -35 box TTGAAT; -10 box GAAGGT; weak evidence; PMID 14529615
- yjjLp5; -35 box ATGCAC; -10 box TAAAAT; weak evidence; PMID 14529615
- opgBp7; -35 box TTGCAG; -10 box TACATT; weak evidence; PMID 14529615
- yjjAp8; -35 box ATTAAT; -10 box TATACT; weak evidence; PMID 14529615
- leuVp2; -35 box TTGATA; -10 box GAAGGT; weak evidence; PMID 14529615
- rsmCp3; -35 box TTCGTC; -10 box TATAAT; weak evidence; PMID 14529615
- prfCp (first gene prfC, peptide chain release factor RF3); -35 box TTGCCT; -10 box TAAAAT; strong evidence; PMID 14529615, 8636994
- yjjJp2; -35 box TTGCCT; -10 box GAGACT; weak evidence; PMID 14529615
- yjjJp4; -35 box TTTTCT; -10 box TATACT; weak evidence; PMID 14529615
- yjjXp5; -35 box CTGTAA; -10 box TATACT; weak evidence; PMID 14529615
- yjjYp6; -35 box TTGCCA; -10 box TACAAA; weak evidence; PMID 14529615
- yjtDp6; -35 box TTGTAA; -10 box TAAGTT; weak evidence; PMID 14529615
- csrAp1 (first gene csrA, carbon storage regulator); -35 box CTGGGT; -10 box TAATAT; strong evidence; PMID 14529615, 21696456
- csrAp2 (first gene csrA, carbon storage regulator); -35 box CTGGGT; -10 box TAATAT; strong evidence; PMID 14529615, 21696456
- csrAp5 (first gene csrA, carbon storage regulator); -35 box TTGCTT; -10 box GATAAT; strong evidence; PMID 14529615, 21696456
- higBp (first gene higB, ribosome-dependent mRNA interferase toxin HigB); -35 box TTGCCA; -10 box TATCAT; strong evidence; PMID 19943910
- mntPp (first gene mntP, Mn2+ exporter); -35 box TTGTTT; -10 box TATGTT; strong evidence; PMID 21908668
- rybAp (first gene rybA, small RNA RybA); -35 box TTAACG; -10 box TATAAT; strong evidence; PMID 22336764, 21908668
- azoRp (first gene azoR, FMN dependent NADH:quinone oxidoreductase); -35 box ATCTCT; -10 box TAAAGT; strong evidence; PMID 19666717
- sdiAp1 (first gene sdiA, DNA-binding transcriptional dual regulator SdiA); -35 box ATGGCT; -10 box TTGCCT; unrated evidence; PMID 21908661
- sdiAp3 (first gene sdiA, DNA-binding transcriptional dual regulator SdiA); -35 box CTTATT; -10 box TATCAT; unrated evidence; PMID 21908661
- sdiAp4 (first gene sdiA, DNA-binding transcriptional dual regulator SdiA); strong evidence; PMID 21908661
- metHp2 (first gene metH, cobalamin-dependent methionine synthase); -35 box TTGTTG; -10 box TGCCAC; strong evidence; PMID 2025237
- pkap (first gene patZ, peptidyl-lysine N-acetyltransferase); weak evidence; PMID 19838305, 22059728
- shiAp (first gene shiA, shikimate:H+ symporter); -35 box TTGCA; -10 box TAGTCT; strong evidence; PMID 17542919, 30107543
- rsmGp; -35 box CTGCTGGTGTGGCT; -10 box TATGCT; weak evidence; PMID 22337945
- mnmGp (first gene mnmG, 5-carboxymethylaminomethyluridine-tRNA synthase subunit MnmG); -35 box TTCTCA; -10 box TAGAAT; strong evidence; PMID 2836709
- fumCp1 (first gene fumC, fumarase C); -35 box GACCAA; -10 box GTAAAT; weak evidence; PMID 22465792
- lolAp (first gene lolA, outer membrane lipoprotein carrier protein); -35 box TTTCCT; -10 box TGGAAT; strong evidence; PMID 22563052
- esrEp (first gene esrE, small RNA EsrE); -35 box TTCGTT; -10 box CAGAGT; strong evidence; PMID 22575655, 22803341
- yhjXp (first gene yhjX, putative transporter YhjX); -35 box TTTCCC; -10 box TATGGT; strong evidence; PMID 22685278, 23222720
- dksAp3 (first gene dksA, RNA polymerase-binding transcription factor DksA); -35 box TTGTAG; -10 box TAATTT; strong evidence; PMID 22267514
- bluFp (first gene bluF, blue light- and temperature-regulated antirepressor BluF); -35 box AAGACA; -10 box TACCGT; strong evidence; PMID 22783906
- ssrAp (first gene ssrA, tmRNA); -35 box TGGTCA; -10 box TATACT; strong evidence; PMID 22751503
- nagEp (first gene nagE, N-acetylglucosamine-specific PTS enzyme IIABC component); -35 box TTGCGA; -10 box CACACT; strong evidence; PMID 14529615, 1848637, 3284790, 7934873, 9469834
- acrZp (first gene acrZ, multidrug efflux pump accessory protein AcrZ); -10 box TAGAAT; strong evidence; PMID 23010927
- dicCp (first gene dicC, Qin prophage; putative DNA-binding transcriptional regulator DicC); -35 box TTGACT; -10 box TATCTT; strong evidence; PMID 23028867
- frrp (first gene frr, ribosome-recycling factor); -35 box TTACCC; -10 box TATACT; unrated evidence; PMID 1860827
- cbpAp6 (first gene cbpA, curved DNA-binding protein); -35 box TTTGCA; -10 box TATATT; strong evidence; PMID 23341772
- cbpAp4 (first gene cbpA, curved DNA-binding protein); -35 box CGCTCA; -10 box TAAAAT; strong evidence; PMID 23341772
- ygfBp (first gene ygfB, PF03695 family protein YgfB); -10 box TAGCAT; strong evidence; PMID 1339425
- feaRp1 (first gene feaR, DNA-binding transcriptional activator FeaR); -35 box CTGACA; -10 box TATAGT; strong evidence; PMID 24013633
- feaRp2 (first gene feaR, DNA-binding transcriptional activator FeaR); -35 box TTGCAA; -10 box AACAAT; strong evidence; PMID 24013633
- feaRp3 (first gene feaR, DNA-binding transcriptional activator FeaR); -35 box GTGACA; -10 box GACAAT; strong evidence; PMID 24013633
- feaBp1 (first gene feaB, phenylacetaldehyde dehydrogenase); -35 box GTGACT; -10 box TACACT; strong evidence; PMID 16862137, 24013633, 9109378
- feaBp2 (first gene feaB, phenylacetaldehyde dehydrogenase); -35 box TTGCAA; -10 box TATAGG; strong evidence; PMID 24013633
- ssnAp (first gene ssnA, putative aminohydrolase SsnA); -35 box CGTACA; -10 box TCTTCA; weak evidence; PMID 10074077
- gcvRp2 (first gene gcvR, transcriptional regulator GcvR); -35 box TGTGCA; -10 box TACGTT; weak evidence; PMID 9537378
- degQp (first gene degQ, periplasmic serine endoprotease); -35 box TTGTTA; -10 box TAACAT; strong evidence; PMID 8576051
- degSp (first gene degS, serine endoprotease); -35 box GTGATG; -10 box TATGCT; strong evidence; PMID 8576051
- lapAp2 (first gene lapA, lipopolysaccharide assembly protein A); -10 box TACTTT; strong evidence; PMID 24722986
- pgpBp (first gene pgpB, phosphatidylglycerophosphatase B); -10 box TATGAT; strong evidence; PMID 24722986
- yciWp (first gene yciW, putative peroxidase YciW); -35 box TTCTCC; -10 box CAGGAT; weak evidence; PMID 25103863
- pflAp (first gene pflA, pyruvate formate-lyase activating enzyme); -35 box TTGTCA; -10 box TTTAAG; strong evidence; PMID 2192229
- sutRp (first gene sutR, DNA-binding transcriptional dual regulator SutR); -35 box TTGTCC; -10 box AGTGAT; weak evidence; PMID 25406449
- sxyp (first gene sxy, transcriptional coactivator for CRP); -35 box TTGCCC; -10 box TATTTT; weak evidence; PMID 25491382
- plsXp (first gene plsX, putative phosphate acyltransferase); -35 box ATCACG; -10 box TAGTGA; strong evidence; PMID 25266388
- mrpp (first gene mrp, P-loop NTPase family protein Mrp); -35 box GTTAAGT; -10 box TAAACT; strong evidence; PMID 2259334
- metGp2 (first gene metG, methionine—tRNA ligase); -35 box TTGATG; -10 box CAGAAT; strong evidence; PMID 2259334
- secBp (first gene secB, protein export chaperone SecB); -35 box TTGTAT; -10 box GACTGG; weak evidence; PMID 10074084
- yibNp (first gene yibN, putative sulfurtransferase YibN); -35 box TTGCGT; -10 box TCGATA; strong evidence; PMID 10074084
- lysOp (first gene lysO, L-lysine/thialysine exporter); -35 box TTTACT; -10 box TAGTGT; strong evidence; PMID 25845847
- ybhLp (first gene ybhL, Bax1-I family protein YbhL); -35 box TGCACA; -10 box TATCCT; strong evidence; PMID 26078445
- yfiRp (first gene yfiR, DUF4154 domain-containing protein YfiR); -35 box ATGACG; -10 box TATTTT; strong evidence; PMID 26078445
- ymiAp (first gene ymiA, uncharacterized protein YmiA); -35 box TGGATT; -10 box TAGGATT; strong evidence; PMID 26078445
- gfcAp (first gene gfcA, threonine-rich inner membrane protein GfcA); -35 box TTGTAT; -10 box TATGCT; strong evidence; PMID 26078445
- bcsEp1 (first gene bcsE, c-di-GMP-binding protein BcsE); -35 box TTTATT; -10 box TAAACT; strong evidence; PMID 26078445
- yhjRp (first gene yhjR, PF10945 family protein YhjR); -35 box TTGAAA; -10 box TAGCAT; strong evidence; PMID 26078445
- panDp2 (first gene panD, aspartate 1-decarboxylase proenzyme); -35 box TAGACA; -10 box AATACT; strong evidence; PMID 26078445
- yajGp (first gene yajG, putative lipoprotein YajG); -35 box TTCCCC; -10 box TATGAT; strong evidence; PMID 8231804
- rplVp (first gene rplY, 50S ribosomal subunit protein L25); -35 box TTGATG; -10 box TAGAAT; weak evidence; PMID 25749694
- sokBp (first gene sokB, putative small regulatory RNA antitoxin SokB); -35 box TTGCC; -10 box TAAGAT; strong evidence; PMID 10361310
- exuRp2 (first gene exuR, DNA-binding transcriptional repressor ExuR); strong evidence; PMID 27129867
- cecRp (first gene cecR, DNA-binding transcriptional dual regulator CecR); -35 box AACTCC; -10 box ATCTTA; weak evidence; PMID 27112147
- lgtp (first gene lgt, phosphatidylglycerol—prolipoprotein diacylglyceryl transferase); -10 box TATTAT; strong evidence; PMID 7896715
- thyAp (first gene thyA, thymidylate synthase); -35 box TTTACC; -10 box TACATC; strong evidence; PMID 1991715
- rpoEp1b (first gene rseD, rpoE leader peptide); -35 box GAGTAT; -10 box TTACTA; strong evidence; PMID 27629414
- rseDp2 (first gene rseD, rpoE leader peptide); -35 box ATGTTG; -10 box TATTTT; strong evidence; PMID 27629414
- rpoEp5 (first gene rpoE, RNA polymerase sigma factor RpoE); -35 box ATGCGA; -10 box TATAAT; strong evidence; PMID 27629414
- mdtJp (first gene mdtU, protein MdtU); -35 box TTGAGT; -10 box GATACA; strong evidence; PMID 26313003
- hemBp (first gene hemB, porphobilinogen synthase); -35 box GTAAAA; -10 box TATACT; weak evidence; PMID 2464127
- alaEp (first gene alaE, L-alanine exporter); -35 box TGATT; -10 box TACGCT; weak evidence; PMID 28057466, 8890170, 9006049
- serWp1 (first gene serW, tRNA-Ser(GGA)); -35 box ATGAGC; -10 box TAAAAT; weak evidence; PMID 7518257
- recQp (first gene recQ, ATP-dependent DNA helicase RecQ); -35 box TTGCAG; -10 box GAAAAT; weak evidence; PMID 3027506
- ompNp (first gene ompN, outer membrane porin N); -35 box TTCACC; -10 box AGGAATTAT; weak evidence; PMID 29211019
- csqRp (first gene csqR, DNA-binding transcriptional dual regulator CsqR); strong evidence; PMID 20689751, 29453395
- yihUp1 (first gene yihU, 3-sulfolactaldehyde reductase); strong evidence; PMID 20689751, 29453395
- yihUp2 (first gene yihU, 3-sulfolactaldehyde reductase); strong evidence; PMID 20689751, 29453395
- yihUp3 (first gene yihU, 3-sulfolactaldehyde reductase); strong evidence; PMID 20689751, 29453395
- purTp (first gene purT, phosphoribosylglycinamide formyltransferase 2); -35 box AAGACA; -10 box TATACT; weak evidence; PMID 29728462
- xylEp (first gene xylE, D-xylose:H+ symporter); weak evidence; PMID 29728462
- yihUp4 (first gene yihU, 3-sulfolactaldehyde reductase); strong evidence; PMID 20689751, 29453395
- yihUp5 (first gene yihU, 3-sulfolactaldehyde reductase); strong evidence; PMID 20689751, 29453395
- dgoRp (first gene dgoR, DNA-binding transcriptional regulator DgoR); weak evidence; PMID 29728462
- aroDp (first gene aroD, 3-dehydroquinate dehydratase); -35 box TTGCAA; -10 box TGTTGT; strong evidence; PMID 3541912
- ptap (first gene pta, phosphate acetyltransferase); -35 box TTGTAT; -10 box GAAAAT; strong evidence; PMID 30591570
- csgAp (first gene csgA, curlin); -10 box TATATT; strong evidence; PMID 30536863
- dmsCp (first gene dmsC, dimethyl sulfoxide reductase subunit C); -35 box CCGTTG; -10 box CCGAAT; strong evidence; PMID 30536863
- fucOp (first gene fucO, L-1,2-propanediol oxidoreductase); -35 box CTCTCA; -10 box TACAAC; strong evidence; PMID 30536863
- fucUp (first gene fucU, L-fucose mutarotase); -10 box CATTAT; strong evidence; PMID 30536863
- btuDp (first gene btuD, vitamin B12 ABC transporter ATP binding subunit); -35 box CGGATA; -10 box TGTGAT; strong evidence; PMID 30536863
- malYp (first gene malY, negative regulator of MalT activity/cystathionine β-lyase); -35 box TTGTTA; -10 box GACAAT; strong evidence; PMID 30536863
- psiFp (first gene psiF, phosphate starvation-inducible protein PsiF); -35 box GTGGTT; -10 box CTTAAT; strong evidence; PMID 30536866
- allBp1 (first gene allB, allantoinase); -10 box TATTAA; strong evidence; PMID 30536863
- allBp2 (first gene allB, allantoinase); -10 box CGTTAT; strong evidence; PMID 30536863
- allBp3 (first gene allB, allantoinase); -35 box TTTTCA; -10 box TATTTT; strong evidence; PMID 30536863
- frlRp1 (first gene frlR, DNA-binding transcriptional regulator FrlR); -35 box ACGACC; -10 box TTTATT; strong evidence; PMID 30536863
- frlRp2 (first gene frlR, DNA-binding transcriptional regulator FrlR); -35 box TTGCCG; -10 box AGTAAT; strong evidence; PMID 30536863
- gnsAp2 (first gene gnsA, putative phosphatidylethanolamine synthesis regulator GnsA); -35 box TTGAAT; -10 box TTTCTT; strong evidence; PMID 30536863
- mngBp1 (first gene mngB, α-mannosidase); -10 box GATAAT; strong evidence; PMID 30536863
- nanYp1 (first gene nanY, KpLE2 phage-like element; 2,7-anhydro-N-acetylneuraminate hydratase); -35 box TTGATA; -10 box AACTAT; strong evidence; PMID 30536863
- nanYp2 (first gene nanY, KpLE2 phage-like element; 2,7-anhydro-N-acetylneuraminate hydratase); -35 box TTGGTT; -10 box ATTTAT; strong evidence; PMID 30536863
- xapBp1 (first gene xapB, xanthosine:H+ symporter XapB); -35 box GAGACT; -10 box AATTAT; strong evidence; PMID 30536863
- xapBp2 (first gene xapB, xanthosine:H+ symporter XapB); -10 box TCTCGT; strong evidence; PMID 30536863
- btuEp1 (first gene btuE, thioredoxin/glutathione peroxidase BtuE); -35 box GGTCTA; -10 box TTTACT; strong evidence; PMID 30536863
- btuEp2 (first gene btuE, thioredoxin/glutathione peroxidase BtuE); -35 box AAGACG; -10 box GATTTT; strong evidence; PMID 30536863
- speDp (first gene speD, S-adenosylmethionine decarboxylase proenzyme); -35 box CAGATA; -10 box TCAACC; strong evidence; PMID 30536863
- speEp (first gene speE, spermidine synthase); -35 box TTGACC; -10 box TATTAT; strong evidence; PMID 30536863
- aroMp (first gene aroM, protein AroM); -35 box TCAGCA; -10 box GGTAAT; strong evidence; PMID 30536863
- lpxTp (first gene lpxT, lipid A-core phosphotransferase); -10 box TAAGGT; strong evidence; PMID 30536863, 31299227
- neip (first gene nei, endonuclease VIII); -35 box TTGCCG; -10 box CATAAC; strong evidence; PMID 30536863
- trxAp3 (first gene trxA, thioredoxin 1); -35 box TTAAAT; -10 box TAGAAT; weak evidence; PMID 2413505, 2423505, 3965650
- infBp (first gene infB, translation initiation factor IF-2|translation initiation factor IF-2β|translation initiation factor IF-2β'); -35 box TTGCTG; -10 box TAAACT; strong evidence; PMID 30916329
- nusAp (first gene nusA, transcription termination/antitermination protein NusA); -35 box ATCACA; -10 box AAAGAT; strong evidence; PMID 30916329
- pdeLp3 (first gene pdeL, DNA-binding transcriptional regulator/c-di-GMP phosphodiesterase PdeL); -10 box TATAAT; strong evidence; PMID 29424946, 19151137
- appYp3 (first gene appY, DLP12 prophage; DNA-binding transcriptional activator AppY); -10 box TATAAT; strong evidence; PMID 29424946
- hicAp2 (first gene hicA, mRNA interferase toxin HicA); -35 box TAAACA; -10 box TATACT; strong evidence; PMID 28266056
- mqsAp2 (first gene mqsA, antitoxin of the MqsRA TA system / DNA-binding transcriptional repressor MqsA); -35 box TTTTGA; -10 box TATCAT; strong evidence; PMID 25266388, 31848281
- cas3p; -35 box TCGAAA; -10 box TATCAT; weak evidence; PMID 31941083
- ibsCp (first gene ibsC, toxic peptide IbsC); -35 box TTGTGT; -10 box TACGAT; strong evidence; PMID 20453032
- ibsDp (first gene ibsD, putative toxic peptide IbsD); -35 box TTGCGT; -10 box AACAAT; strong evidence; PMID 20453032
- sokCp (first gene sokC, small regulatory RNA antitoxin SokC); -35 box TTGACC; -10 box CACTCT; strong evidence; PMID 1943701
- rbnp (first gene rbn, ribonuclease BN); -35 box TGCTCT; -10 box TATACT; strong evidence; PMID 31744883
- glrKp (first gene glrK, histidine kinase GlrK); -35 box TTGTAT; -10 box TAGCAT; strong evidence; PMID 14529615, 19843219, 11528004
- yrbNp2 (first gene yrbN, uncharacterized protein YrbN); -10 box TATGAT; strong evidence; PMID 32414857, 40415472
- idlPp (first gene idlP, iraD leader peptide); -35 box GATATT; -10 box GGTTTTATACT; strong evidence; PMID 14529615, 19820090, 19838305, 35445706
- gskp (first gene gsk, inosine/guanosine kinase); -10 box TGTAAG; weak evidence; PMID 7721718
- rntp (first gene rnt, ribonuclease T); -35 box CTGCAT; -10 box CATAAT; weak evidence; PMID 1460056
- purUp (first gene purU, formyltetrahydrofolate deformylase); -35 box TTGAAA; -10 box TATATT; weak evidence; PMID 8226647
- stfZp2 (first gene stfZ, small antisense RNA StfZ); -35 box TTTTAC; -10 box TATTTA; weak evidence; PMID 36338044
- stfZp1 (first gene stfZ, small antisense RNA StfZ); -35 box TTTAAT; -10 box TAAGTT; weak evidence; PMID 36338044
- rpiBp (first gene rpiB, allose-6-phosphate isomerase / ribose-5-phosphate isomerase B); -35 box TTGCGC; -10 box TAAAAC; strong evidence; PMID 14529615, 8576032
- alsRp2 (first gene alsR, DNA-binding transcriptional repressor AlsR); -35 box AGAAAA; -10 box TAAACT; strong evidence; PMID 14529615, 8576032
- alsRp1 (first gene alsR, DNA-binding transcriptional repressor AlsR); -35 box AGAAAA; -10 box TAAACT; strong evidence; PMID 14529615, 8576032
- gntRp2 (first gene gntR, DNA-binding transcriptional repressor GntR); -35 box TTAGCA; -10 box TAGTGT; strong evidence; PMID 14529615, 8655507
- znuCp (first gene znuC, Zn2+ ABC transporter ATP binding subunit); -35 box ATCGTA; -10 box TATTAT; strong evidence; PMID 11397910, 14529615
- zntAp (first gene zntA, Zn2+/Cd2+/Pb2+ exporting P-type ATPase); -35 box TTGACT; -10 box TATCCT; strong evidence; PMID 10048032, 10608803, 14529615
- nfsBp (first gene nfsB, NAD(P)H-dependent nitroreductase NfsB); -35 box TTACCA; -10 box TAATCT; weak evidence; PMID 12100559, 14529615
- idnKp (first gene idnK, D-gluconate kinase, thermosensitive); -35 box GTGAAA; -10 box TAGTAT; strong evidence; PMID 14529615, 14593252, 14973046
- cpxRp (first gene cpxR, DNA-binding transcriptional dual regulator CpxR); -35 box ATGGAT; -10 box TAATTT; weak evidence; PMID 10542180, 14529615
- csrBp (first gene csrB, small regulatory RNA CsrB); -35 box GTAAGA; -10 box TATCTT; confirmed evidence; PMID 11567002, 14529615, 19838305
- nrdDp (first gene nrdD, anaerobic ribonucleoside-triphosphate reductase); -35 box TTGATG; -10 box TAAAAT; strong evidence; PMID 12923108, 14529615
- gntRp1; -35 box GGGAAG; -10 box TAAACT; weak evidence; PMID 14529615, 9135111
- hdeDp (first gene hdeD, acid-resistance membrane protein); -35 box TTCTTA; -10 box TAGATT; strong evidence; PMID 14529615, 14702398, 19352034, 26258987
- idnRp (first gene idnR, DNA-binding transcriptional dual regulator IdnR); -35 box TTGCAC; -10 box TGTGAT; weak evidence; PMID 12618441
- gntPp (first gene gntP, fructuronate transporter); -35 box ATCGCA; -10 box TAACAT; weak evidence; PMID 14529615, 8550444
- gntXp (first gene yhgH, DNA utilization protein YhgH); -35 box GTGCCT; -10 box TATCAG; weak evidence; PMID 14529615, 9871335, 16892065
- groSp (first gene groS, cochaperonin GroES); -35 box TTGAAG; -10 box CATTTC; weak evidence; PMID 13129951, 14529615, 16818608, 16892065, 19114495, 3887408, 6155374
- uxaCp2 (first gene uxaC, D-glucoronate/D-galacturonate isomerase); -35 box CTGCAG; -10 box TAATTT; weak evidence; PMID 14529615
- uxaBp2; -35 box TTGATC; -10 box TATTAA; weak evidence; PMID 14529615
- uxuRp (first gene uxuR, DNA-binding transcriptional repressor UxuR); -35 box TTTTTT; -10 box CAACTT; weak evidence; PMID 14529615
- metAp2 (first gene metA, homoserine O-succinyltransferase); -35 box TTCTCT; -10 box TATATT; strong evidence; PMID 14529615, 6094503, 9311119
- yjaBp; -35 box TTGAAG; -10 box GAAAAG; weak evidence; PMID 14529615, 9311119
- uidRp (first gene uidR, DNA-binding transcriptional repressor UidR); -35 box ATGATA; -10 box TAAACT; weak evidence; PMID 14529615
- ulaAp (first gene ulaA, L-ascorbate specific PTS enzyme IIC component); -35 box TTGTTG; -10 box TAGAGT; weak evidence; PMID 14529615, 14996803
- ccmAp; strong evidence; PMID 9716493
- fadIp (first gene fadI, 3-ketoacyl-CoA thiolase FadI); -35 box TTGGCT; -10 box TAAGAC; weak evidence; PMID 14529615
- ynfEp (first gene ynfE, putative selenate reductase YnfE); -35 box TTAATA; -10 box TAGACT; strong evidence; PMID 14529615, 15659690, 19251855
- argGp (first gene argG, argininosuccinate synthetase); -35 box CTGTCT; -10 box TAAATG; weak evidence; PMID 12730174, 14529615
- ubiCp (first gene ubiC, chorismate lyase); -35 box TTTTGT; -10 box TAATTT; weak evidence; PMID 14529615, 9315722
- menBp; -35 box CTGCCA; -10 box CATAAC; weak evidence; PMID 14529615, 1629162
- gcvBp (first gene gcvB, small regulatory RNA GcvB); -35 box TTGAGC; -10 box TATAGT; strong evidence; PMID 10972807, 11448770, 14529615, 15621456
- dinGp (first gene dinG, ATP-dependent DNA helicase DinG); -35 box TTGGCT; -10 box CAGGTT; weak evidence; PMID 14529615, 1577702
- kbaZp (first gene kbaZ, D-tagatose 6-phosphate 4-epimerase 1); -35 box TTTATT; -10 box TATCAA; strong evidence; PMID 14529615, 14731281
- agaRp (first gene agaR, DNA-binding transcriptional repressor AgaR); -35 box TTGCTT; -10 box TAGGCA; strong evidence; PMID 14529615, 14731281
- agaSp (first gene agaS, putative galactosamine-6-phosphate deaminase/isomerase); -35 box TTGAAC; -10 box TATAGA; strong evidence; PMID 14529615, 14731281
- cstAp3 (first gene cstA, pyruvate transporter CstA); -35 box GTACAA; -10 box TAACAT; strong evidence; PMID 14529615, 1848300
- cstAp2 (first gene cstA, pyruvate transporter CstA); -35 box TTAAAT; -10 box CAAAAT; strong evidence; PMID 14529615, 1848300
- cspBp (first gene cspB, Qin prophage; cold shock-like protein CspB); -35 box TTGCTT; -10 box GTTAAT; weak evidence; PMID 10049393, 9140061
- galPp (first gene galP, galactose:H+ symporter); -35 box TTCACA; -10 box TATCTT; strong evidence; PMID 14529615, 17630975, 7934815
- rirAp (first gene rirA, small regulatory RNA RirA); -35 box GTCGGA; -10 box TACACT; confirmed evidence; PMID 1447141, 14529615, 21398637
- waaAp1 (first gene waaA, KDO transferase); -35 box ATGGTA; -10 box TAGAAT; strong evidence; PMID 1447141, 14529615
- waaAp2 (first gene waaA, KDO transferase); -35 box CGCACT; -10 box TATCAT; strong evidence; PMID 1447141, 14529615
- istR-2p (first gene istR, small RNA IstR-2|small regulatory RNA IstR-1); -35 box TTGGAC; -10 box GATACT; strong evidence; PMID 14529615, 15620655
- istR-1p (first gene istR, small RNA IstR-2|small regulatory RNA IstR-1); -35 box TTGCGC; -10 box TATACT; strong evidence; PMID 15620655
- prpRp (first gene prpR, DNA-binding transcriptional dual regulator PrpR); -35 box TTCATT; -10 box AAGACT; weak evidence; PMID 14529615, 15805526
- mntHp (first gene mntH, Mn(2+):H(+) symporter); -35 box TTGATA; -10 box TAGCAT; strong evidence; PMID 12029030, 21908668
- glkp4 (first gene glk, glucokinase); -10 box TTACAGTG; strong evidence; PMID 19838295, 9023215
- yacCp (first gene yacC, putative lipoprotein YacC); -35 box ATGGTC; -10 box TAACGT; strong evidence; PMID 14529615, 2666401
- amyAp (first gene amyA, α-amylase); -35 box CTGAAT; -10 box AATAAT; weak evidence; PMID 1400215, 14529615
- rpsPp (first gene rpsP, 30S ribosomal subunit protein S16); -35 box TTGCAA; -10 box TAAAAT; strong evidence; PMID 14529615, 2478711
- bglXp (first gene bglX, putative periplasmic glycoside hydrolase); -35 box ATCACA; -10 box TATAAC; weak evidence; PMID 14529615, 8757730
- narZp; -35 box TTGTGT; -10 box TATGGT; weak evidence; PMID 14529615, 10564515
- evgLp2 (first gene evgL, protein EvgL); -35 box TTCATT; -10 box TATGGT; strong evidence; PMID 14529615, 9532784
- polBp (first gene polB, DNA polymerase II); -35 box AGCCAA; -10 box TATACT; weak evidence; PMID 14529615, 1577702
- ftsKp3; -35 box TTAGCA; -10 box TAACCT; weak evidence; PMID 14529615, 1577702
- gclp (first gene gcl, glyoxylate carboligase); -35 box TTGAAA; -10 box TAAATA; weak evidence; PMID 14529615
- allDp (first gene allD, ureidoglycolate dehydrogenase); -35 box TTGCCT; -10 box TATTTT; weak evidence; PMID 14529615
- yhhYp (first gene yhhY, N-acetyltransferase YhhY); -35 box ATGCAT; -10 box AATGAT; weak evidence; PMID 11101675, 14529615
- nohAp (first gene nohA, Qin prophage; putative prophage DNA-packaging protein NohA); weak evidence; PMID 11101675
- fhuFp1 (first gene fhuF, ferric-siderophore reductase FhuF); -35 box TTGCTA; -10 box TATGAT; confirmed evidence; PMID 11443092, 14529615, 21398637
- mglAp (first gene mglA, D-galactose/methyl-galactoside ABC transporter ATP binding subunit); -35 box ATCGAC; -10 box TATGTT; weak evidence; PMID 14529615
- glnQp (first gene glnQ, L-glutamine ABC transporter ATP binding subunit); -35 box GTAACC; -10 box TAAAGA; weak evidence; PMID 14529615
- acrDp (first gene acrD, multidrug efflux pump RND permease AcrD); -35 box CTGACC; -10 box TAAGGT; weak evidence; PMID 14529615
- pgkp1 (first gene pgk, phosphoglycerate kinase); -35 box AGCACA; -10 box TATAGT; strong evidence; PMID 14529615, 16102000, 19838295
- phePp (first gene pheP, phenylalanine:H+ symporter PheP); -35 box TTGCGA; -10 box TAAAAG; weak evidence; PMID 14529615, 1711024, 35776118
